Organism: Homo sapiens
Type: enzyme
EC: 1.3.1.22
Location: Multi-pass membrane protein (Potential); Endoplasmic reticulum membrane; Multi-pass membrane protein; Microsome membrane
General function: Involved in 3-oxo-5-alpha-steroid 4-dehydrogenase activity
Specific function: Converts testosterone into 5-alpha-dihydrotestosterone and progesterone or corticosterone into their corresponding 5-alpha-3-oxosteroids. It plays a central role in sexual differentiation and androgen physiology.
Domains: Steroid_dh (PF02544)

Reactions:
A 3-oxo-5-alpha-steroid + NADP = a 3-oxo-Delta(4)-steroid + NADPH (experimental data)
Androstanedione + Acceptor = Androstenedione + Reduced acceptor (experimental data; R01834)
Dihydrotestosterone + Acceptor = Testosterone + Reduced acceptor (experimental data; R02497)

Associated metabolites:
Androstanedione; 5-Androstenediol; Dihydrotestosterone; 7a,12a-Dihydroxy-5a-cholestan-3-one; 7a,12a-Dihydroxy-cholestene-3-one; Androstenedione; Testosterone; Finasteride; Testosterone sulfate; Levonorgestrel (PMID 11521119, 11075290); Dutasteride (PMID 11752352, 16818707, 20426708, 19879888, 19707263, 19543428, 18318566, 19200641, 19091347); NADP; NADPH

Pathways:
17-Beta Hydroxysteroid Dehydrogenase III Deficiency (SMP00356); Androgen and Estrogen Metabolism (SMP00068); Androstenedione Metabolism (SMP30406); Aromatase deficiency (SMP00565); Steroid hormone biosynthesis (map00140)

Gene Ontology:
Biological process: androgen biosynthetic process; small molecule metabolic process; cellular response to testosterone stimulus; liver development; response to drug; cellular response to insulin stimulus; cell differentiation; progesterone metabolic process; cellular response to starvation; male gonad development; pituitary gland development; bone development; serotonin metabolic process; cellular response to dexamethasone stimulus; response to follicle-stimulating hormone stimulus; cellular response to cAMP; response to growth hormone stimulus; cellular response to growth factor stimulus; female genitalia development; hippocampus development; response to fungicide; hypothalamus development; male genitalia development; spinal cord development; thalamus development; cerebral cortex development; cellular response to epinephrine stimulus; cellular response to estradiol stimulus; circadian sleep/wake cycle, REM sleep; diterpenoid metabolic process; response to muscle activity; sex determination; urogenital system development
Cellular component: integral to membrane; endoplasmic reticulum membrane; perinuclear region of cytoplasm; neuronal cell body; cell body fiber; myelin sheath
Component: cell part; intracellular part; cytoplasm; membrane; membrane part; intrinsic to membrane; integral to membrane
Function: catalytic activity; oxidoreductase activity; oxidoreductase activity, acting on the ch-ch group of donors; steroid dehydrogenase activity; steroid dehydrogenase activity, acting on the ch-ch group of donors; 3-oxo-5-alpha-steroid 4-dehydrogenase activity
Molecular function: electron carrier activity; NADPH binding; 3-oxo-5-alpha-steroid 4-dehydrogenase activity; cholestenone 5-alpha-reductase activity; amide binding
Process: metabolic process; primary metabolic process; oxidation reduction; lipid metabolic process; steroid metabolic process

References:
PMID 14702039, PMID 15489334, PMID 10931946, PMID 2339109, PMID 1686016, PMID 11678334

Protein: 3-oxo-5-alpha-steroid 4-dehydrogenase 1 (gene SRD5A1, UniProt P18405, HMDBP00699, locus 5p15); also called S5AR 1, SR type 1, Steroid 5-alpha-reductase 1